MNXR119750: propanoyl-CoA:oxygen 2-oxidoreductase

Reaction: acryloyl-CoA (MNXM1364005) + H2O2 (MNXM732620) = propanoyl-CoA (MNXM1364266) + O2 (MNXM735438)
Mass and charge balanced.
Compounds:
- acryloyl-CoA (MNXM1364005; chebi:57367), C24H34N7O17P3S, charge -4, SMILES C=CC(=O)SCCNC(=O)CCNC(=O)[C@H](O)C(C)(C)COP(=O)([O-])OP(=O)([O-])OC[C@H]1O[C@@H](N2C=NC3=C2N=CN=C3N)[C@H](O)[C@@H]1OP(=O)([O-])[O-]
- H2O2 (MNXM732620; chebi:16240), H2O2, charge 0, SMILES [H]OO[H]
- propanoyl-CoA (MNXM1364266; chebi:57392), C24H36N7O17P3S, charge -4, SMILES CCC(=O)SCCNC(=O)CCNC(=O)[C@H](O)C(C)(C)COP(=O)([O-])OP(=O)([O-])OC[C@H]1O[C@@H](N2C=NC3=C2N=CN=C3N)[C@H](O)[C@@H]1OP(=O)([O-])[O-]
- O2 (MNXM735438; chebi:15379), O2, charge 0, SMILES O=O
EC numbers: 1.3.3.6 (acyl-CoA oxidase)

The same reaction in each source database:
- KEGG R12356 (propanoyl-CoA:oxygen 2-oxidoreductase): Propanoyl-CoA + Oxygen <=> Propenoyl-CoA + Hydrogen peroxide
- MetaCyc RXN-15977 (propionyl-CoA oxidase): propanoyl-CoA + dioxygen => acryloyl-CoA + hydrogen peroxide
- ModelSEED rxn42517 (propionyl-CoA oxidase): O2 + Propionyl-CoA = H2O2 + Acrylyl-CoA
